Retinal dehydrogenase 2 (Aldehyde dehydrogenase, Aldh, UniProt A9J7N9)

Organism: not recorded
EC: 1.2.1.3

Reactions catalysed:
9-cis-Retinal + NAD + Water => 9-cis-Retinoic acid + NADH
Vitamin A + NAD + Water => all-trans-Retinoic acid + NADH